MNXR150396: N-linked-glycopeptide-(N-acetyl-beta-D-glucosaminyl)-L-asparagine amidohydrolase

Reaction: N-acetyl-beta-D-glucosaminylamine + Protein aspartate = 4-N-(N-Acetyl-D-glucosaminyl)-protein + H2O
Mass and charge balanced.
EC numbers: 3.5.1.52 (peptide-N(4)-(N-acetyl-beta-glucosaminyl)asparagine amidase)

The same reaction in each source database:
- ModelSEED rxn14348 (N-linked-glycopeptide-(N-acetyl-beta-D-glucosaminyl)-L-asparagine amidohydrolase; N-linked-glycopeptide-(N-acetyl-beta-D-glucosaminyl)-L-asparagineamidohydrolase; R08707): H2O + 4-N-(N-Acetyl-D-glucosaminyl)-protein = N-Acetyl-beta-D-glucosaminylamine + Peptide L-aspartate
